Organism: Escherichia coli
Category: Protein

Description:
The clpPX operon in E. coli contains two genes that form an ATP-dependent protease that is used in the degradation of improperly folded proteins. It may also be a master protease that can degrade any protein if it contains the right factors for degradation. There are no currently known activators or repressors of this operon. The first gene, clpP, encodes an ATP-dependent Clp protease proteolytic subunit, which combines with identical protein subunits to form two heptameric rings which then assemble back to back to form a disc with a cavity in the middle. The second gene, clpX, encodes an ATP-dependent Clp protease ATP-binding subunit, which forms a hexameric ring that can bind to the ClpP subunits. This protein is responsible for translocation of proteins to the protease, as well as unfolding of the proteins so they can be degraded.

Proteins:
DNA-directed RNA polymerase subunit beta (rpoB, P0A8V2); DNA-directed RNA polymerase subunit beta' (rpoC, P0A8T7); RNA polymerase, sigma 70 (sigma D) factor (rpoD, P00579); DNA-directed RNA polymerase subunit alpha (rpoA, P0A7Z4)

Reactions and transport:
1. RNA polymerase sigma 70 (rpoC, rpoB, rpoA, rpoD) => RNA polymerase sigma 70 (rpoC, rpoB, rpoA, rpoD) (the change is not specified)
2. RNA polymerase sigma 70 (rpoC, rpoB, rpoA, rpoD) => Promoter + RNA polymerase sigma 70 (rpoC, rpoB, rpoA, rpoD)

References:
PMID 8226770, PMID 14529615, PMID 11073905, PMID 16818608, PMID 17426813, PMID 16892065

Pathway: Operon: Clp Protease (SMP0002142, PW002188)